MNXR186044: reaction in the MetaNetX namespace

Reaction: RNA-Ligase-L-lysine-adenylate (MNXM1091410) + diphosphate (MNXM11) + H(+) (MNXM1) = BCCP-monomers (MNXM16230) + ATP (MNXM3)
Mass and charge balanced.
Compounds:
- RNA-Ligase-L-lysine-adenylate (MNXM1091410; seedM:cpd36531), C16H24N7O7P*2, charge 0, SMILES [*][NH2+][C@@H](CCCCNP(=O)([O-])OC[C@H]1O[C@@H](N2C=NC3=C(N)N=CN=C32)[C@H](O)[C@@H]1O)C([*])=O
- diphosphate (MNXM11; chebi:33019), HO7P2, charge -3, SMILES [H]OP(=O)([O-])OP(=O)([O-])[O-]
- H(+) (MNXM1; mnx:PROTON), H, charge 1, SMILES [H+]
- BCCP-monomers (MNXM16230; seedM:cpd22422), C6H14N2O*2, charge 2, SMILES [*][NH2+][C@@H](CCCC[NH3+])C([*])=O
- ATP (MNXM3; chebi:30616), C10H12N5O13P3, charge -4, SMILES NC1=NC=NC2=C1N=CN2[C@@H]1O[C@H](COP(=O)([O-])OP(=O)([O-])OP(=O)([O-])[O-])[C@@H](O)[C@H]1O

The same reaction in each source database:
- ModelSEED rxn44997: ATP + BCCP-monomers = PPi + 2 H+ + RNA-Ligase-L-lysine-adenylate
